MNXR131098: UDP-N-acetylmuramoylpentapeptide-lysine N(6)-alanyltransferase

Reaction: UDP-N-acetylmuramoyl-L-alanyl-D-glutamyl-N6-(L-seryl)-L-lysyl-D- alanyl-D-alanine (MNXM165229) + a tRNAAla (MNXM89576) = L-Seryl-tRNA(Ala) (MNXM168185) + UDP-N-acetyl-alpha-D-muramoyl-L-alanyl-gamma-D-glutamyl-L-lysyl-D-alanyl-D-alanine (MNXM730303)
Not balanced or not checked.
Compounds:
- UDP-N-acetylmuramoyl-L-alanyl-D-glutamyl-N6-(L-seryl)-L-lysyl-D- alanyl-D-alanine (MNXM165229; sabiorkM:27401)
- a tRNAAla (MNXM89576; metacycM:ALA-tRNAs), C28H34N11O21P3*, charge -3, SMILES [*]OP(=O)([O-])OC[C@H]1O[C@@H](N2C=CC(N)=NC2=O)[C@H](O)[C@@H]1OP(=O)([O-])OC[C@H]1O[C@@H](N2C=CC(N)=NC2=O)[C@H](O)[C@@H]1OP(=O)([O-])OC[C@H]1O[C@@H](N2C=NC3=C(N)N=CN=C32)[C@H](O)[C@@H]1O
- L-Seryl-tRNA(Ala) (MNXM168185; sabiorkM:27405)
- UDP-N-acetyl-alpha-D-muramoyl-L-alanyl-gamma-D-glutamyl-L-lysyl-D-alanyl-D-alanine (MNXM730303; chebi:70758), C40H62N9O26P2, charge -3, SMILES CC(=O)N[C@H]1[C@@H](OP(=O)([O-])OP(=O)([O-])OC[C@H]2O[C@@H](N3C=CC(=O)NC3=O)[C@H](O)[C@@H]2O)O[C@H](CO)[C@@H](O)[C@@H]1O[C@H](C)C(=O)N[C@@H](C)C(=O)N[C@H](CCC(=O)N[C@@H](CCCC[NH3+])C(=O)N[C@H](C)C(=O)N[C@H](C)C(=O)[O-])C(=O)[O-]
EC numbers: 2.3.2.10 (UDP-N-acetylmuramoylpentapeptide-lysine N(6)-alanyltransferase)

The same reaction in each source database:
- SABIO-RK 12124: UDP-N-acetylmuramoyl-L-alanyl-D-glutamyl-L-lysyl-D-alanyl-D-alanine + L-Seryl-tRNA(Ala) = tRNA(Ala) + UDP-N-acetylmuramoyl-L-alanyl-D-glutamyl-N6-(L-seryl)-L-lysyl-D- alanyl-D-alanine
